Synthesis of phosphatidic acid from lysophosphatidic acid
Signed pathway graph from Reactome. Organism: Homo sapiens.

AGPAT2 activates or gives rise to (+) CoA
Fatty acyl CoA activates or gives rise to (+) CoA
Lysophosphatidic acid activates or gives rise to (+) CoA

Genes (1): AGPAT2